MNXR155820: reaction in the MetaNetX namespace

Reaction: Sn-glycerol-3-phosphate + NADP(+) = NADPH + dihydroxyacetone phosphate
Not balanced or not checked.
Compounds:
- Sn-glycerol-3-phosphate (MNXM1094126; biggM:sng3p)
- NADP(+) (MNXM5; chebi:58349), C21H25N7O17P3, charge -3, SMILES NC(=O)C1=CC=C[N+]([C@@H]2O[C@H](COP(=O)([O-])OP(=O)([O-])OC[C@H]3O[C@@H](N4C=NC5=C4N=CN=C5N)[C@H](OP(=O)([O-])[O-])[C@@H]3O)[C@@H](O)[C@H]2O)=C1
- NADPH (MNXM738702; chebi:57783), C21H26N7O17P3, charge -4, SMILES NC(=O)C1=CN([C@@H]2O[C@H](COP(=O)([O-])OP(=O)([O-])OC[C@H]3O[C@@H](N4C=NC5=C4N=CN=C5N)[C@H](OP(=O)([O-])[O-])[C@@H]3O)[C@@H](O)[C@H]2O)C=CC1
- dihydroxyacetone phosphate (MNXM77; chebi:57642), C3H5O6P, charge -2, SMILES O=C(CO)COP(=O)([O-])[O-]

The same reaction in each source database:
- BiGG DHRG2: Nicotinamide adenine dinucleotide phosphate + Sn-glycerol-3-phosphate = Dihydroxyacetone phosphate + 3 H+ + Nicotinamide adenine dinucleotide phosphate - reduced
